Rigosertib-mediated cell death pathways (modified from Ritt et al
Rigosertib-Activated JNK1/2 Eliminate Tumor Cells through p66Shc Activation. Julia K. Günther, et al. Biology (Basel). 2020 May;9(5):99. PMC7284707, F6

Rigosertib-mediated cell death pathways (modified from Ritt et al. []). Work by Ritt et al. identified the effect of Rigosertib-induced JNK activation on the suppression of the RAS signaling pathway and consequent blunting survival and growth signals. Our data point to an additional mechanism, which may be even more common, linking activated JNK1/2 to the activation of p66Shc, which has been implicated in ROS-mediated cell death under various conditions [].
